α-tomatine biosynthetic gene cluster from Solanum lycopersicum (MIBiG BGC0001319)

Organism: Solanum lycopersicum (NCBI taxon 4081)
Biosynthetic class: terpene
Locus: MIBIG.BGC0001319.1
Annotation: completeness unknown, quality questionable, entry retired (Low quality entry).

Compounds
- α-tomatine: C50H83NO21, 1033.5458 Da; SMILES C[C@H]1CC[C@]2([C@H]([C@H]3[C@@H](O2)C[C@@H]4[C@@]3(CC[C@H]5[C@H]4CC[C@@H]6[C@@]5(CC[C@@H](C6)O[C@H]7[C@@H]([C@H]([C@H]([C@H](O7)CO)O[C@H]8[C@@H]([C@H]([C@@H]([C@H](O8)CO)O)O[C@H]9[C@@H]([C@H]([C@@H](CO9)O)O)O)O[C@H]2[C@@H]([C@H]([C@@H]([C@H](O2)CO)O)O)O)O)O)C)C)C)NC1; database ids pubchem:28523

References: PMID 30892648, PMID 25217510